Organism: Homo sapiens

Receptors in cell-cell communication lists:
GABBR1 (Gamma-aminobutyric acid type B receptor subunit 1): listed by CellChatDB v2; GABA-B signalling; non-protein signaling; PMID 32871173, 30541966
GABBR2 (Gamma-aminobutyric acid type B receptor subunit 2): listed by CellChatDB v2; GABA-B signalling; non-protein signaling; PMID 32871173, 30541966
GABRA1+GABRB2: listed by CellChatDB v2; GABA-A signalling; non-protein signaling; PMID 34417930, 23038269
GABRA1+GABRB2+GABRD: listed by CellChatDB v2; GABA-A signalling; non-protein signaling; PMID 34417930, 23038269
GABRA1+GABRB2+GABRG2: listed by CellChatDB v2; GABA-A signalling; non-protein signaling; PMID 34417930, 23038269
GABRA1+GABRB3: listed by CellChatDB v2; GABA-A signalling; non-protein signaling; PMID 34417930, 23038269
GABRA1+GABRB3+GABRG2: listed by CellChatDB v2; GABA-A signalling; non-protein signaling; PMID 34417930, 23038269
GABRA2+GABRB3+GABRG2: listed by CellChatDB v2; GABA-A signalling; non-protein signaling; PMID 34417930, 23038269
GABRA3+GABRB3+GABRE: listed by CellChatDB v2; GABA-A signalling; non-protein signaling; PMID 34417930, 23038269
GABRA3+GABRB3+GABRG2: listed by CellChatDB v2; GABA-A signalling; non-protein signaling; PMID 34417930, 23038269
GABRA3+GABRB3+GABRQ: listed by CellChatDB v2; GABA-A signalling; non-protein signaling; PMID 34417930, 23038269
GABRA4+GABRB2+GABRD: listed by CellChatDB v2; GABA-A signalling; non-protein signaling; PMID 34417930, 23038269
GABRA4+GABRB3+GABRD: listed by CellChatDB v2; GABA-A signalling; non-protein signaling; PMID 34417930, 23038269
GABRA4+GABRB3+GABRG2: listed by CellChatDB v2; GABA-A signalling; non-protein signaling; PMID 34417930, 23038269
GABRA5+GABRB3+GABRG2: listed by CellChatDB v2; GABA-A signalling; non-protein signaling; PMID 34417930, 23038269
GABRA6+GABRB3+GABRD: listed by CellChatDB v2; GABA-A signalling; non-protein signaling; PMID 34417930, 23038269
GABRA6+GABRB3+GABRG2: listed by CellChatDB v2; GABA-A signalling; non-protein signaling; PMID 34417930, 23038269

Ligand: SLC6A11+GAD1